YNCL0032C (SGD:S000006655)
Organism: Saccharomyces cerevisiae S288C
Type: Gene Ontology causal activity model

Annotated activities:
- YNCL0032C acts in translational elongation [curator inference: PMID 9023104]
- YNCL0032C has triplet codon-amino acid adaptor activity [match to sequence model: PMID 9023104]
Other statements:
- YNCL0032C (located in cytosol) [curator inference: PMID 9023104]